MNXR141440: aldose reductase

Reaction: malonaldehyde + H(+) + NADPH = 3-hydroxypropanal + NADP(+)
Mass and charge balanced.
EC numbers: 1.1.1; 1.1.1.21 (aldose reductase)

The same reaction in each source database:
- SABIO-RK 10849: H+ + NADPH + Malondialdehyde = NADP+ + 3-Hydroxypropanal
